A glycan

Properties:
* Mass: 3829.5
* Composition: (Fuc)2 (Gal)4 (GlcNAc)6 (Man)3 (Neu5Ac)4

Name of this glycan: (Fuc)2 (Gal)4 (GlcNAc)6 (Man)3 (Neu5Ac)4
KEGG glycan G04880

Cross-references:
* CCSD
* GlyTouCan: G42177JE
* JCGGDB: JCGG-STR011268
